N-acetylneuraminate degradation in Streptococcus pyogenes serotype M3 (strain SSI-1)

Class: Amino-sugar metabolism

Sub-pathway: D-fructose 6-phosphate from N-acetylneuraminate
Step 3 of 5: N-acetylmannosamine-6-phosphate 2-epimerase, gene nanE (SPs0184), UniProt P0DC69, EC 5.1.3.9
  an N-acyl-D-mannosamine 6-phosphate => an N-acyl-D-glucosamine 6-phosphate [RHEA:23932]
  aldehydo-N-acetyl-D-mannosamine 6-phosphate => N-acetyl-D-glucosamine 6-phosphate [RHEA:25257]
  Function: Epimerase involved in the degradation of sialic acid. Converts N-acetylmannosamine-6-phosphate (ManNAc-6-P) to N-acetylglucosamine-6-phosphate (GlcNAc-6-P).
  Evidence for the pathway: by sequence model
Step 5 of 5: Glucosamine-6-phosphate deaminase, gene nagB (SPs0798), UniProt P0DC67, EC 3.5.99.6
  alpha-D-glucosamine 6-phosphate + H2O = beta-D-fructose 6-phosphate + NH4(+) [RHEA:12172]
  Function: Catalyzes the reversible isomerization-deamination of glucosamine 6-phosphate (GlcN6P) to form fructose 6-phosphate (Fru6P) and ammonium ion.
  Evidence for the pathway: by sequence model
